Organism: Mus musculus
Source: miRTarBase
Content: experimentally tested microRNA to target interactions; genes are those of the organism named

Repressed targets with strong evidence (1):
- Gsk3b (glycogen synthase kinase 3 beta): Luciferase reporter assay, qRT-PCR, Western blot; PMID 24333578

Weak evidence from HITS-CLIP, PMID 21258322 (8):
- Chrnb4 (cholinergic receptor, nicotinic, beta polypeptide 4)
- Ddx19b (DEAD box helicase 19b)
- Jmy (junction-mediating and regulatory protein)
- Rrp1b (ribosomal RNA processing 1B)
- Sec22c (SEC22 homolog C, vesicle trafficking protein)
- Slc6a20b (solute carrier family 6 (neurotransmitter transporter), member 20B)
- Tmem263 (transmembrane protein 263)
- Txnl4a (thioredoxin-like 4A)

Weak evidence from HITS-CLIP, PMID 23142080 (1):
Gnptg

Weak evidence from HITS-CLIP, PMID 25083871 (2):
Bcl2l11, Hmgb2

microRNA: mmu-miR-344-3p
